Phosphatidylglycerol ditetradec-7-enoyl (cpd15537) in ModelSEED biochemistry

formula C34H62O10P, charge -1, mass 661.0

BiGG pg141

Formed in:
- ATP + tetradecenoate + 2-Acyl-sn-glycero-3-phosphoglycerol tetradec-7-enoyl <=> PPi + AMP + Phosphatidylglycerol ditetradec-7-enoyl (rxn07962, EC 2.3.1.40)
- H2O + cardiolipin tetratetradec-7-enoyl <=> 1,2-ditetradec-7-enoyl-sn-glycerol 3-phosphate + Phosphatidylglycerol ditetradec-7-enoyl (rxn08221)
- H2O [inside] + ATP [inside] + Phosphatidylglycerol ditetradec-7-enoyl [inside] => ADP [inside] + Phosphate [inside] + H+ [inside] + Phosphatidylglycerol ditetradec-7-enoyl [outside] (rxn09087)
- H2O + Phosphatidylglycerophosphate ditetradec-7-enoyl <=> Phosphate + H+ + Phosphatidylglycerol ditetradec-7-enoyl (rxn09103, EC 3.1.3.27)
Consumed in:
- 2 Phosphatidylglycerol ditetradec-7-enoyl <=> Glycerol + cardiolipin tetratetradec-7-enoyl (rxn08228)
- 2-Acyl-sn-glycero-3-phosphoethanolamine tetradec-7-enoyl + Phosphatidylglycerol ditetradec-7-enoyl <=> Glycerophosphoethanolamine + acyl phosphatidylglycerol tetradec-7-enoyl (rxn08826)
- 2-Acyl-sn-glycero-3-phosphoglycerol tetradec-7-enoyl + Phosphatidylglycerol ditetradec-7-enoyl <=> Glycerophosphoglycerol + acyl phosphatidylglycerol tetradec-7-enoyl (rxn08833)
- H2O + Phosphatidylglycerol ditetradec-7-enoyl <=> H+ + tetradecenoate + 2-Acyl-sn-glycero-3-phosphoglycerol tetradec-7-enoyl (rxn09139, EC 3.1.1.32)
- H2O + Phosphatidylglycerol ditetradec-7-enoyl <=> H+ + tetradecenoate + 1-Acyl-sn-glycero-3-phosphoglycerol tetradec-7-enoyl (rxn09160, EC 3.1.1.4)